YNL284C-B (SGD:S000007387)
Organism: Saccharomyces cerevisiae S288C
Type: Gene Ontology causal activity model

Annotated activities:
- YNL284C-B has DNA-directed DNA polymerase activity [sequence similarity: PMID 9582191]
- YNL284C-B has RNA binding [sequence similarity: PMID 9582191]
- YNL284C-B has RNA nuclease activity [sequence similarity: PMID 9582191]
- YNL284C-B has RNA-directed DNA polymerase activity [sequence similarity: PMID 9582191]
- YNL284C-B acts in retrotransposition [sequence similarity: PMID 9582191]
- YNL284C-B has peptidase activity [sequence similarity: PMID 9582191]
- YNL284C-B has zinc ion binding [automatically integrated combinatorial: PMID 30358795]
Other statements:
- YNL284C-B (located in nucleus) [direct assay: PMID 9448009]
- YNL284C-B (located in retrotransposon nucleocapsid) [sequence similarity: PMID 9582191]